GcvA regulon
Shewanella putrefaciens CN-32, RegPrecise 3

Biological process: Glycine metabolism
Effector: Glycine
Regulator family: LysR
Regulator locus tag: Sputcn32_1282
Regulog: GcvA - Shewanellaceae
Regulator type: Transcription factor
Regulation mode: activator (repressor)
Size: 11 genes in 7 operons
Method: comparative genomics reconstruction; positions are relative to the first gene's start codon

Regulated operons:
- SO3987. Site: ATTAGTATAACTAAT at -109 (score 5.6). Genes: SO3987 (Sputcn32_0679): hypothetical protein.
- SO3342. Site: ATTATTTTTTCTAAT at -85 (score 5). Genes: SO3342 (Sputcn32_2677): putative membrane protein.
- SO2753. Site: ATTAGCAAATCTAAT at -255 (score 5.3). Genes: SO2753 (Sputcn32_1602): Prolyl endopeptidase (EC 3.4.21.26).
- sdaA. Site: ATCAAAAAAACTAAT at -202 (score 4.4). Genes: sdaA (Sputcn32_2171): L-serine dehydratase 1 (EC 4.3.1.17).
- gcvT-gcvH-gcvP. Site: ATGAGAAAATCTAAT at -152 (score 5.5). Genes: gcvT (Sputcn32_3211): Aminomethyltransferase (glycine cleavage system T protein) (EC 2.1.2.10); gcvH (Sputcn32_3210): Glycine cleavage system H protein; gcvP (Sputcn32_3209): Glycine dehydrogenase [decarboxylating] (glycine cleavage system P protein) (EC 1.4.4.2).
- gcvA-SO1534. Site: ATTAGAAAAACTAAT at -38 (score 5.6). Genes: gcvA (Sputcn32_1282): Glycine cleavage system transcriptional activator GcvA; SO1534 (Sputcn32_1283): Predicted hydrolase of the alpha/beta-hydrolase fold.
- kbl-tdh. Site: ATTAGTTTTTATAAT at -148 (score 5). Genes: kbl (Sputcn32_3901): 2-amino-3-ketobutyrate coenzyme A ligase (EC 2.3.1.29); tdh (Sputcn32_3902): L-threonine 3-dehydrogenase (EC 1.1.1.103).
